Data on one enzyme class from the literature (BRENDA) (part 4 of 7)
Reaction: S-methyl-5'-thioadenosine + phosphate = adenine + S-methyl-5-thio-alpha-D-ribose 1-phosphate

IC50:
- 0.00000001 mM for 5'-butylthio-DADMe-ImmucillinA (suppression of light induction in strain BB120); Vibrio harveyi [Gutierrez 2009]
- 0.000000014 mM for 5'-butylthio-DADMe-ImmucillinA (suppression of light induction in strain BB170); Vibrio harveyi [Gutierrez 2009]
- 0.000000105 mM for 5'-methylthio-DADMe-ImmucillinA (suppression of light induction in strain BB120); Vibrio harveyi [Gutierrez 2009]
- 0.00000011 mM for 5'-ethylthio-DADMe-ImmucillinA (suppression of light induction in strain BB170); Vibrio harveyi [Gutierrez 2009]
- 0.00000014 mM for 5'-ethylthio-DADMe-ImmucillinA (suppression of light induction in strain BB120); Vibrio harveyi [Gutierrez 2009]
- 0.00000094 mM for 5'-methylthio-DADMe-ImmucillinA (suppression of light induction in strain BB170); Vibrio harveyi [Gutierrez 2009]
- 0.000025 mM for 5'-methylthio-DADMe-immucillin A (pH and temperature not specified in the publication, in the presence of 10 microM 5'-methylthioadenosine); Mycobacterium tuberculosis [Buckoreelall 2012]
- 0.000075 mM for 5'-methylthio-DADMe-immucillin A (pH and temperature not specified in the publication, in the presence of 100 microM 5'-methylthioadenosine); Mycobacterium tuberculosis [Buckoreelall 2012]
- 0.000125 mM for 5'-butylthio-DADMe-ImmucillinA (in 50 mM phosphate buffer, pH 7.9, 10 mM KCl, at 25°C, inhibition of autoinducer-2 production); Escherichia coli [Gutierrez 2009]
- 0.0006 mM for 5'-methylthio-DADMe-ImmucillinA (in 50 mM phosphate buffer, pH 7.9, 10 mM KCl, at 25°C, inhibition of autoinducer-2 production); Escherichia coli [Gutierrez 2009]

KM:
- kinetic isotope effects measured on the arsenolysis of 5'-methylthioadenosine catalyzed by the enzyme, the enzyme has a dissociative SN1 transition state with its cationic center at the anomeric carbon and insignificant bond order to the leaving group, the transition state has cationic character at the anomeric carbon and is anionic at the 3'-OH oxygen with an anionic leaving group, late SN1 transition state with significant participation of the phosphate nucleophile, overview; Homo sapiens [Singh 2006]
- nonlinear kinetics with 5'-methylthioadenosine, 2 Km-values, probably due to 2 enzyme activities or 2 interconvertible forms; Drosophila melanogaster [Shugart 1979]
- 0.00001 mM for 5'-deoxy-5'-methylthioadenosine; Rattus norvegicus [Lee 1993]
- 0.00009 mM for S-methyl-5'-thioadenosine (at pH 7.4 and 37°C); Trypanosoma brucei [Vodnala 2016]
- 0.00047 mM for 5'-methylthioadenosine; Rattus norvegicus [Ferro 1979]
- 0.00071 mM for 5'-deoxy-5'-methylthioadenosine (mutant enzyme N87T, at pH 7.4 and 25°C); Schistosoma mansoni [Torini 2016]
- 0.00088 mM for 5'-deoxy-5'-pyridin-2-yl-sulfanyladenosine; Homo sapiens [Kung 2005]
- 0.00099 mM for 2'-deoxyadenosine (mutant enzyme S12T, at pH 7.4 and 25°C); Schistosoma mansoni [Torini 2016]
- 0.00102 mM for 5'-deoxy-5'-cyclohexyl-thioadenosine; Homo sapiens [Kung 2005]
- 0.00122 mM for 5'-deoxy-5'-methylthioadenosine (mutant enzyme S12T, at pH 7.4 and 25°C); Schistosoma mansoni [Torini 2016]
- 0.0015 mM for 5'-deoxy-5'-(3-methylphenyl)-thioadenosine; Homo sapiens [Kung 2005]
- 0.0017 mM for 5'-deoxy-5'-(4-methylphenyl)-thioadenosine; Homo sapiens [Kung 2005]
- 0.0018 mM for 5'-deoxy-5'-isobutylthioadenosine; Homo sapiens [Kung 2005]
- 0.0018 mM for 5'-deoxy-5'-methyl-thioadenosine; Homo sapiens [Kung 2005]
- 0.00181 mM for adenosine (mutant enzyme Q289L, at pH 7.4 and 25°C); Schistosoma mansoni [Torini 2016]
- 0.002 mM for 5'-deoxy-5'-(2-methylphenyl)-thioadenosine; Homo sapiens [Kung 2005]
- 0.0021 mM for adenosine (mutant enzyme S12T, at pH 7.4 and 25°C); Schistosoma mansoni [Torini 2016]
- 0.002124 mM for 5'-deoxy-5'-methylthioadenosine (mutant enzyme S12T/N87T, at pH 7.4 and 25°C); Schistosoma mansoni [Torini 2016]
- 0.0022 mM for S-methyl-5'-thioadenosine (wild type enzyme, at pH 7.0 and 25°C); Brucella melitensis [Kang 2014]
- 0.00249 mM for 5'-deoxy-5'-methylthioadenosine (mutant enzyme Q289L, at pH 7.4 and 25°C); Schistosoma mansoni [Torini 2016]
- 0.0028 mM for 5'-deoxy-5'-(2-methylbutyl)-thioadenosine; Homo sapiens [Kung 2005]
- 0.003 mM for 5'-deoxy-5'-imidazol-2-yl-sulfanyladenosine; Homo sapiens [Kung 2005]
- 0.00302 mM for 2'-deoxyadenosine (mutant enzyme Q289L, at pH 7.4 and 25°C); Schistosoma mansoni [Torini 2016]
- 0.0031 mM for 2'-deoxy-5'-deoxy-5'-methylthioadenosine; Homo sapiens [Kung 2005]
- 0.0031 mM for 5'-deoxy-5'-butylthioadenosine; Homo sapiens [Kung 2005]
- 0.0031 mM for S-methyl-5'-thioadenosine (mutant enzyme A15M, at pH 7.0 and 25°C); Brucella melitensis [Kang 2014]
- 0.00312 mM for 5'-deoxy-5'-methylthioadenosine (mutant enzyme S12T/N87T/Q289L, at pH 7.4 and 25°C); Schistosoma mansoni [Torini 2016]
- 0.00314 mM for adenosine (wild type enzyme, at pH 7.4 and 25°C); Schistosoma mansoni [Torini 2016]
- 0.0032 mM for 5'-deoxy-5'-(4-methoxyphenyl)-thioadenosine; Homo sapiens [Kung 2005]
- 0.0033 mM for adenosine (mutant enzyme N87T, at pH 7.4 and 25°C); Schistosoma mansoni [Torini 2016]
- 0.0034 mM for 5'-deoxy-5'-(phenylmethyl)-thioadenosine; Homo sapiens [Kung 2005]
- 0.0034 mM for 5'-methylthioadenosine; Arabidopsis thaliana [Siu 2008]
- 0.0035 mM for 5'-deoxy-5'-cyclopentyl-thioadenosine; Homo sapiens [Kung 2005]
- 0.00363 mM for 5'-deoxy-5'-methylthioadenosine (wild type enzyme, at pH 7.4 and 25°C); Schistosoma mansoni [Torini 2016]
- 0.00368 mM for adenosine (mutant enzyme S12T/N87T, at pH 7.4 and 25°C); Schistosoma mansoni [Torini 2016]
- 0.00389 mM for 2'-deoxyadenosine (mutant enzyme S12T/N87T, at pH 7.4 and 25°C); Schistosoma mansoni [Torini 2016]
- 0.0039 mM for 3'-deoxy-5'-deoxy-5'-methylthioadenosine; Homo sapiens [Kung 2005]
- 0.00397 mM for 2'-deoxyadenosine (wild type enzyme, at pH 7.4 and 25°C); Schistosoma mansoni [Torini 2016]
- 0.004 mM for 5'-deoxy-5'-hydroxyethylthioadenosine; Homo sapiens [Kung 2005]
- 0.004 mM for 5'-deoxy-5'-methylthioadenosine; Mus musculus [Savarese 1981]
- 0.004 mM for 5'-methylthioadenosine (recombinant enzyme); Homo sapiens [Della Ragione 1996]
- 0.0043 mM for 5'-deoxyadenosine; Homo sapiens [Fabianowska-Majewska 1994]
- 0.0044 mM for S-methyl-5'-thioadenosine (mutant enzyme S167A, at pH 7.0 and 25°C); Brucella melitensis [Kang 2014]
- 0.0045 mM for S-methyl-5'-thioadenosine (mutant enzyme V34I, at pH 7.0 and 25°C); Brucella melitensis [Kang 2014]
- 0.0046 mM for 5'-deoxy-5'-(phenylethyl)-thioadenosine; Homo sapiens [Kung 2005]
- 0.0048 mM for S-methyl-5'-thioadenosine (mutant enzyme R85H, at pH 7.0 and 25°C); Brucella melitensis [Kang 2014]
- 0.005 mM for 2'-fluoro-2'-deoxyadenosine (at pH 7.4 and 37°C); Trypanosoma brucei [Vodnala 2016]
- 0.005 mM for 5'-deoxy-5'-(2-(pyridin-2-yl)ethyl)-thioadenosine; Homo sapiens [Kung 2005]
- 0.005 mM for 5'-deoxy-5'-pyridin-4-yl-sulfanyladenosine; Homo sapiens [Kung 2005]
- 0.005 mM for 5'-methylthioadenosine; Homo sapiens [Della Ragione 1986]
- 0.005 mM for 5'-methylthioadenosine (pH 7.0, 25°C); Homo sapiens [Singh 2004]
- 0.005 mM for S-methyl-5'-thioadenosine (pH 7.5, 25°C); Homo sapiens [Evans 2005]
- 0.0052 mM for 5'-deoxy-5'-(quinolin-2-yl)-sulfanyladenosine; Homo sapiens [Kung 2005]
- 0.0053 mM for S-methyl-5'-thioadenosine (mutant enzyme V34A, at pH 7.0 and 25°C); Brucella melitensis [Kang 2014]
- 0.0054 mM for S-methyl-5'-thioadenosine (mutant enzyme R85A, at pH 7.0 and 25°C); Brucella melitensis [Kang 2014]
- 0.0054 mM for S-methyl-5'-thioadenosine (mutant enzyme W179A, at pH 7.0 and 25°C); Brucella melitensis [Kang 2014]
- 0.0055 mM for 5'-methylthioadenosine; Drosophila melanogaster, Homo sapiens [Shugart 1981, Della Ragione 1986]
- 0.006 mM for 5'-deoxy-adenosine; Homo sapiens [Kung 2005]
- 0.00652 mM for 2'-deoxyadenosine (mutant enzyme S12T/N87T/Q289L, at pH 7.4 and 25°C); Schistosoma mansoni [Torini 2016]
- 0.0069 mM for 5'-deoxy-5'-phenyl-thioadenosine; Homo sapiens [Kung 2005]
- 0.007 mM for 5'-deoxy-5'-[4-(trifluoromethyl)phenyl]-thioadenosine; Homo sapiens [Kung 2005]
- 0.0071 mM for 5'-methylthioadenosine; Arabidopsis thaliana [Siu 2008]
- 0.00735 mM for adenosine (mutant enzyme S12T/N87T/Q289L, at pH 7.4 and 25°C); Schistosoma mansoni [Torini 2016]
- 0.0074 mM for S-methyl-5'-thioadenosine (mutant enzyme W179F, at pH 7.0 and 25°C); Brucella melitensis [Kang 2014]
- 0.008 mM for 5-methylthioribose 1-phosphate; Homo sapiens [Della Ragione 1986]
- 0.0083 mM for deoxyadenosine (at pH 7.4 and 37°C); Trypanosoma brucei [Vodnala 2016]
- 0.009 mM for 5'-deoxy-5'-(1,3-thiazol)-2-yl-sulfanyladenosine; Homo sapiens [Kung 2005]
- 0.009 mM for 5'-methylthioadenosine (pH and temperature not specified in the publication, co-substrate: 50 mM phosphate); Mycobacterium tuberculosis [Buckoreelall 2012]
- 0.01033 mM for 2'-deoxyadenosine (mutant enzyme N87T, at pH 7.4 and 25°C); Schistosoma mansoni [Torini 2016]
- 0.013 mM for 5'-methylthioadenosine; Homo sapiens [Fabianowska-Majewska 1994]
- 0.013 mM for adenosine (at pH 7.4 and 37°C); Trypanosoma brucei [Vodnala 2016]
- 0.014 mM for 5'-deoxy-5'-methylthioadenosine; Homo sapiens [Slominska 2000]
- 0.017 mM for 5'-deoxy-5'-isopentylthioadenosine; Homo sapiens [Kung 2005]
- 0.023 mM for 5'-deoxyadenosine; Homo sapiens [White 1982]
- 0.023 mM for adenine; Homo sapiens [Della Ragione 1986]
- 0.024 mM for 5'-methylthioadenosine; Saccharolobus solfataricus [Cacciapuoti 1994]
- 0.024 mM for 5'-methylthioadenosine (recombinant enzyme); Saccharolobus solfataricus [Cacciapuoti 1999]
- 0.024 mM for 5'-methylthioadenosine (wild-type and recombinant enzyme); Saccharolobus solfataricus [Cacciapuoti 1999]
- 0.025 mM for 5'-deoxy-5'-tert-butylthioadenosine; Homo sapiens [Kung 2005]
- 0.025 mM for 5'-methylthioadenosine; Homo sapiens [Zappia 1978]
- 0.0254 mM for adenosine (pH 7.4, 70°C); Saccharolobus solfataricus [Cacciapuoti 2005]
- 0.026 mM for 5'-deoxy-5'-methylthioadenosine; Homo sapiens [White 1982]
- 0.0276 mM for 5'-methylthioadenosine; Arabidopsis thaliana [Park 2009]
- 0.028 mM for S-methyl-5'-thioadenosine (mutant enzyme Y134A, at pH 7.0 and 25°C); Brucella melitensis [Kang 2014]
- 0.03 mM for 5'-deoxy-5'-ethylthioadenosine; Homo sapiens [Kung 2005]
- 0.0301 mM for S-methyl-5'-thioadenosine (mutant enzyme Y134F, at pH 7.0 and 25°C); Brucella melitensis [Kang 2014]
- 0.032 mM for 2'-chloro-2'-deoxyadenosine (at pH 7.4 and 37°C); Trypanosoma brucei [Vodnala 2016]
- 0.0334 mM for 5'-methylthioadenosine; Arabidopsis thaliana [Park 2009]
- 0.0351 mM for S-methyl-5'-thioadenosine (mutant enzyme M144A, at pH 7.0 and 25°C); Brucella melitensis [Kang 2014]
- 0.084 mM for Inosine (pH 7.4, 70°C); Saccharolobus solfataricus [Cacciapuoti 2005]
- 0.095 mM for 5'-methylthioadenosine; Caldariella acidophila [Carteni'-Farina 1979, Zappia 1983]
- 0.109 mM for adenosine; Pyrococcus furiosus [Cacciapuoti 2003]
- 0.1136 mM for guanosine (pH 7.4, 70°C); Saccharolobus solfataricus [Cacciapuoti 2005]
- 0.123 mM for phosphate; Saccharolobus solfataricus [Cacciapuoti 1994]
- 0.125 mM for phosphate (recombinant enzyme); Saccharolobus solfataricus [Cacciapuoti 1999]
- 0.125 mM for phosphate (wild-type and recombinant enzyme); Saccharolobus solfataricus [Cacciapuoti 1999]
- 0.147 mM for 5'-methylthioadenosine; Pyrococcus furiosus [Cacciapuoti 2003]
- 0.154 mM for 5'-methylthioadenosine (pH 7.4, 70°C); Saccharolobus solfataricus [Cacciapuoti 2005]
- 0.184 mM for adenosine; Homo sapiens [Slominska 2000]
- 0.2 mM for phosphate; Rattus norvegicus [Ferro 1979]
- 0.2009 mM for S-adenosylhomocysteine; Arabidopsis thaliana [Park 2009]
- 0.26 mM for phosphate (pH and temperature not specified in the publication, co-substrate: 0.2 mM 5'-methylthioadenosine); Mycobacterium tuberculosis [Buckoreelall 2012]
- 0.3 mM for 5'-methylthioadenosine; Rattus norvegicus [Pegg 1969]
- 0.32 mM for phosphate; Homo sapiens [Della Ragione 1986]
- 0.6 mM for phosphate; Rattus norvegicus [Pegg 1969]
- 0.75 mM for phosphate (recombinant enzyme); Homo sapiens [Della Ragione 1996]
- 0.916 mM for guanosine; Pyrococcus furiosus [Cacciapuoti 2003]
- 0.963 mM for Inosine; Pyrococcus furiosus [Cacciapuoti 2003]
- 13.5 mM for phosphate; Drosophila melanogaster [Shugart 1981]
- 3.5 mM for phosphate; Mus musculus [Savarese 1981]
- 3.6 mM for 2'-deoxy-2'-azido-5'-deoxy-5'-methylthioadenosine; Homo sapiens [Kung 2005]
- 6.1 mM for phosphate; Caldariella acidophila, Drosophila melanogaster [Carteni'-Farina 1979, Shugart 1979, Zappia 1983]
- 7.5 mM for phosphate; Homo sapiens [White 1982]
- 8 mM for S-methyl-5'-thioadenosine (mutant enzyme R164A, at pH 7.0 and 25°C); Brucella melitensis [Kang 2014]

kcat:
- 0.0004 s-1 for 2'-deoxy-2-fluoro-5'-deoxy-5'-methylthioadenosine; Homo sapiens [Kung 2005]
- 0.004 s-1 for 3'-deoxy-5'-deoxy-5'-methylthioadenosine; Homo sapiens [Kung 2005]
- 0.04 s-1 for 2'-deoxy-2'-azido-5'-deoxy-5'-methylthioadenosine; Homo sapiens [Kung 2005]
- 0.23 s-1 for 5'-deoxy-5'-pyridin-2-yl-sulfanyladenosine; Homo sapiens [Kung 2005]
- 0.26 s-1 for phosphate (pH and temperature not specified in the publication, co-substrate: 0.2 mM 5'-methylthioadenosine); Mycobacterium tuberculosis [Buckoreelall 2012]
- 0.28 s-1 for 2'-deoxy-5'-deoxy-5'-methylthioadenosine; Homo sapiens [Kung 2005]
- 0.3 s-1 for 5'-deoxy-5'-(4-methylphenyl)-thioadenosine; Homo sapiens [Kung 2005]
- 0.4 s-1 for 5'-methylthioadenosine (pH and temperature not specified in the publication, co-substrate: 50 mM phosphate); Mycobacterium tuberculosis [Buckoreelall 2012]
- 0.51 s-1 for S-methyl-5'-thioadenosine (mutant enzyme M144A, at pH 7.0 and 25°C); Brucella melitensis [Kang 2014]
- 0.58 s-1 for S-methyl-5'-thioadenosine (mutant enzyme S167A, at pH 7.0 and 25°C); Brucella melitensis [Kang 2014]
- 0.58 s-1 for S-methyl-5'-thioadenosine (mutant enzyme W179F, at pH 7.0 and 25°C); Brucella melitensis [Kang 2014]
- 0.67 s-1 for 5'-deoxy-5'-ethylthioadenosine; Homo sapiens [Kung 2005]
- 0.69 s-1 for S-methyl-5'-thioadenosine (mutant enzyme W179A, at pH 7.0 and 25°C); Brucella melitensis [Kang 2014]
- 0.71 s-1 for S-methyl-5'-thioadenosine (mutant enzyme Y134F, at pH 7.0 and 25°C); Brucella melitensis [Kang 2014]
- 0.78 s-1 for S-methyl-5'-thioadenosine (mutant enzyme Y134A, at pH 7.0 and 25°C); Brucella melitensis [Kang 2014]
- 0.8 s-1 for 5'-deoxy-5'-[4-(trifluoromethyl)phenyl]-thioadenosine; Homo sapiens [Kung 2005]
- 0.85 s-1 for 5'-deoxy-5'-isopentylthioadenosine; Homo sapiens [Kung 2005]
- 1.01 s-1 for 5'-deoxy-5'-cyclohexyl-thioadenosine; Homo sapiens [Kung 2005]
- 1.3 s-1 for S-methyl-5'-thioadenosine (mutant enzyme R85H, at pH 7.0 and 25°C); Brucella melitensis [Kang 2014]
- 1.4 s-1 for 5'-deoxy-5'-(3-methylphenyl)-thioadenosine; Homo sapiens [Kung 2005]
- 1.4 s-1 for S-methyl-5'-thioadenosine (mutant enzyme R85A, at pH 7.0 and 25°C); Brucella melitensis [Kang 2014]
- 1.46 s-1 for 5'-deoxy-5'-tert-butylthioadenosine; Homo sapiens [Kung 2005]
- 1.5 s-1 for 5'-deoxy-5'-(4-methoxyphenyl)-thioadenosine; Homo sapiens [Kung 2005]
- 1.5 s-1 for 5'-deoxy-5'-imidazol-2-yl-sulfanyladenosine; Homo sapiens [Kung 2005]
- 1.57 s-1 for 5'-deoxy-5'-cyclopentyl-thioadenosine; Homo sapiens [Kung 2005]
- 1.8 s-1 for S-methyl-5'-thioadenosine (mutant enzyme A15M, at pH 7.0 and 25°C); Brucella melitensis [Kang 2014]
- 132 s-1 for Inosine (pH 7.4, 70°C); Saccharolobus solfataricus [Cacciapuoti 2005]
- 145.1 s-1 for 5'-deoxy-5'-methylthioadenosine (mutant enzyme S12T, at pH 7.4 and 25°C); Schistosoma mansoni [Torini 2016]
- 18.7 s-1 for 5'-methylthioadenosine; Arabidopsis thaliana [Siu 2008]
- 2 s-1 for 5'-methylthioadenosine; Arabidopsis thaliana [Siu 2008]
- 2.13 s-1 for S-methyl-5'-thioadenosine (at pH 7.4 and 37°C); Trypanosoma brucei [Vodnala 2016]
- 2.14 s-1 for 5'-deoxy-5'-(2-(pyridin-2-yl)ethyl)-thioadenosine; Homo sapiens [Kung 2005]
- 2.3 s-1 for 5'-deoxy-5'-butylthioadenosine; Homo sapiens [Kung 2005]
- 2.4 s-1 for 5'-deoxy-5'-(2-methylphenyl)-thioadenosine; Homo sapiens [Kung 2005]
- 2.49 s-1 for 5'-deoxy-5'-(phenylmethyl)-thioadenosine; Homo sapiens [Kung 2005]
- 2.5 s-1 for 5'-deoxy-5'-(phenylethyl)-thioadenosine; Homo sapiens [Kung 2005]
- 2.5 s-1 for S-methyl-5'-thioadenosine (mutant enzyme V34I, at pH 7.0 and 25°C); Brucella melitensis [Kang 2014]
- 2.7 s-1 for S-methyl-5'-thioadenosine (mutant enzyme V34A, at pH 7.0 and 25°C); Brucella melitensis [Kang 2014]
- 2.9 s-1 for 5'-deoxy-5'-isobutylthioadenosine; Homo sapiens [Kung 2005]
- 21.4 s-1 for 5'-methylthioadenosine (pH 7.4, 70°C); Saccharolobus solfataricus [Cacciapuoti 2005]
- 22.8 s-1 for adenosine; Pyrococcus furiosus [Cacciapuoti 2003]
- 224.3 s-1 for 2'-deoxyadenosine (wild type enzyme, at pH 7.4 and 25°C); Schistosoma mansoni [Torini 2016]
- 24.5 s-1 for 5'-methylthioadenosine; Pyrococcus furiosus [Cacciapuoti 2003]
- 241.6 s-1 for 5'-deoxy-5'-methylthioadenosine (mutant enzyme Q289L, at pH 7.4 and 25°C); Schistosoma mansoni [Torini 2016]
- 253.9 s-1 for 5'-deoxy-5'-methylthioadenosine (mutant enzyme S12T/N87T/Q289L, at pH 7.4 and 25°C); Schistosoma mansoni [Torini 2016]
- 280.3 s-1 for adenosine (mutant enzyme S12T/N87T/Q289L, at pH 7.4 and 25°C); Schistosoma mansoni [Torini 2016]
- 29.6 s-1 for guanosine (pH 7.4, 70°C); Saccharolobus solfataricus [Cacciapuoti 2005]
- 299.2 s-1 for 2'-deoxyadenosine (mutant enzyme S12T/N87T/Q289L, at pH 7.4 and 25°C); Schistosoma mansoni [Torini 2016]
- 3.16 s-1 for 5'-deoxy-5'-phenyl-thioadenosine; Homo sapiens [Kung 2005]
- 3.44 s-1 for 5'-deoxy-5'-(quinolin-2-yl)-sulfanyladenosine; Homo sapiens [Kung 2005]
- 3.8 s-1 for 5'-deoxy-5'-(1,3-thiazol)-2-yl-sulfanyladenosine; Homo sapiens [Kung 2005]
- 308.9 s-1 for adenosine (mutant enzyme S12T/N87T, at pH 7.4 and 25°C); Schistosoma mansoni [Torini 2016]
- 334.1 s-1 for adenosine (wild type enzyme, at pH 7.4 and 25°C); Schistosoma mansoni [Torini 2016]
- 372.8 s-1 for 2'-deoxyadenosine (mutant enzyme S12T/N87T, at pH 7.4 and 25°C); Schistosoma mansoni [Torini 2016]
- 4.2 s-1 for 5'-deoxy-5'-pyridin-4-yl-sulfanyladenosine; Homo sapiens [Kung 2005]
- 4.6 s-1 for 5'-deoxy-5'-methyl-thioadenosine; Homo sapiens [Kung 2005]
- 4.8 s-1 for 5'-deoxy-adenosine; Homo sapiens [Kung 2005]
- 416.2 s-1 for 5'-deoxy-5'-methylthioadenosine (mutant enzyme S12T/N87T, at pH 7.4 and 25°C); Schistosoma mansoni [Torini 2016]
- 43.6 s-1 for adenosine (pH 7.4, 70°C); Saccharolobus solfataricus [Cacciapuoti 2005]
- 441.2 s-1 for 2'-deoxyadenosine (mutant enzyme N87T, at pH 7.4 and 25°C); Schistosoma mansoni [Torini 2016]
- 443.8 s-1 for 5'-deoxy-5'-methylthioadenosine (wild type enzyme, at pH 7.4 and 25°C); Schistosoma mansoni [Torini 2016]
- 48.44 s-1 for 2'-deoxyadenosine (mutant enzyme S12T, at pH 7.4 and 25°C); Schistosoma mansoni [Torini 2016]
- 5.4 s-1 for 2'-fluoro-2'-deoxyadenosine (at pH 7.4 and 37°C); Trypanosoma brucei [Vodnala 2016]
- 5.5 s-1 for 5'-deoxy-5'-(2-methylbutyl)-thioadenosine; Homo sapiens [Kung 2005]
- 5.9 s-1 for 5'-deoxy-5'-hydroxyethylthioadenosine; Homo sapiens [Kung 2005]
- 6.4 s-1 for 2'-chloro-2'-deoxyadenosine (at pH 7.4 and 37°C); Trypanosoma brucei [Vodnala 2016]
- 62.63 s-1 for adenosine (mutant enzyme N87T, at pH 7.4 and 25°C); Schistosoma mansoni [Torini 2016]
- 7.31 s-1 for guanosine; Pyrococcus furiosus [Cacciapuoti 2003]
- 8 s-1 for S-methyl-5'-thioadenosine (mutant enzyme R164A, at pH 7.0 and 25°C); Brucella melitensis [Kang 2014]
- 8.4 s-1 for adenosine (at pH 7.4 and 37°C); Trypanosoma brucei [Vodnala 2016]
- 8.8 s-1 for S-methyl-5'-thioadenosine (wild type enzyme, at pH 7.0 and 25°C); Brucella melitensis [Kang 2014]
- 80.03 s-1 for 2'-deoxyadenosine (mutant enzyme Q289L, at pH 7.4 and 25°C); Schistosoma mansoni [Torini 2016]
- 84.62 s-1 for 5'-deoxy-5'-methylthioadenosine (mutant enzyme N87T, at pH 7.4 and 25°C); Schistosoma mansoni [Torini 2016]
- 9.38 s-1 for Inosine; Pyrococcus furiosus [Cacciapuoti 2003]
- 9.6 s-1 for deoxyadenosine (at pH 7.4 and 37°C); Trypanosoma brucei [Vodnala 2016]
- 95.79 s-1 for adenosine (mutant enzyme Q289L, at pH 7.4 and 25°C); Schistosoma mansoni [Torini 2016]
- 98.42 s-1 for adenosine (mutant enzyme S12T, at pH 7.4 and 25°C); Schistosoma mansoni [Torini 2016]

kcat/KM:
- 106.4 mM-1 s-1 for adenosine (wild type enzyme, at pH 7.4 and 25°C); Schistosoma mansoni [Torini 2016]
- 1080 mM-1 s-1 for 2'-fluoro-2'-deoxyadenosine (at pH 7.4 and 37°C); Trypanosoma brucei [Vodnala 2016]
- 1160 mM-1 s-1 for deoxyadenosine (at pH 7.4 and 37°C); Trypanosoma brucei [Vodnala 2016]
- 118.93 mM-1 s-1 for 5'-deoxy-5'-methylthioadenosine (mutant enzyme S12T, at pH 7.4 and 25°C); Schistosoma mansoni [Torini 2016]
- 119.18 mM-1 s-1 for 5'-deoxy-5'-methylthioadenosine (mutant enzyme N87T, at pH 7.4 and 25°C); Schistosoma mansoni [Torini 2016]
- 122.25 mM-1 s-1 for 5'-deoxy-5'-methylthioadenosine (wild type enzyme, at pH 7.4 and 25°C); Schistosoma mansoni [Torini 2016]
- 130 mM-1 s-1 for S-methyl-5'-thioadenosine (mutant enzyme S167A, at pH 7.0 and 25°C); Brucella melitensis [Kang 2014]
- 130 mM-1 s-1 for S-methyl-5'-thioadenosine (mutant enzyme W179A, at pH 7.0 and 25°C); Brucella melitensis [Kang 2014]
- 15 mM-1 s-1 for S-methyl-5'-thioadenosine (mutant enzyme M144A, at pH 7.0 and 25°C); Brucella melitensis [Kang 2014]
- 18.97 mM-1 s-1 for adenosine (mutant enzyme N87T, at pH 7.4 and 25°C); Schistosoma mansoni [Torini 2016]
- 196.32 mM-1 s-1 for 5'-deoxy-5'-methylthioadenosine (mutant enzyme S12T/N87T, at pH 7.4 and 25°C); Schistosoma mansoni [Torini 2016]
- 200 mM-1 s-1 for 2'-chloro-2'-deoxyadenosine (at pH 7.4 and 37°C); Trypanosoma brucei [Vodnala 2016]
- 24 mM-1 s-1 for S-methyl-5'-thioadenosine (mutant enzyme Y134F, at pH 7.0 and 25°C); Brucella melitensis [Kang 2014]
- 24000 mM-1 s-1 for S-methyl-5'-thioadenosine (at pH 7.4 and 37°C); Trypanosoma brucei [Vodnala 2016]
- 250 mM-1 s-1 for S-methyl-5'-thioadenosine (mutant enzyme R85A, at pH 7.0 and 25°C); Brucella melitensis [Kang 2014]
- 26.5 mM-1 s-1 for 2'-deoxyadenosine (mutant enzyme Q289L, at pH 7.4 and 25°C); Schistosoma mansoni [Torini 2016]
- 2600 mM-1 s-1 for 5'-methylthioadenosine; Arabidopsis thaliana [Siu 2008]
- 28 mM-1 s-1 for S-methyl-5'-thioadenosine (mutant enzyme Y134A, at pH 7.0 and 25°C); Brucella melitensis [Kang 2014]
- 280 mM-1 s-1 for S-methyl-5'-thioadenosine (mutant enzyme R85H, at pH 7.0 and 25°C); Brucella melitensis [Kang 2014]
- 38.13 mM-1 s-1 for adenosine (mutant enzyme S12T/N87T/Q289L, at pH 7.4 and 25°C); Schistosoma mansoni [Torini 2016]
- 4000 mM-1 s-1 for S-methyl-5'-thioadenosine (wild type enzyme, at pH 7.0 and 25°C); Brucella melitensis [Kang 2014]
- 42.71 mM-1 s-1 for 2'-deoxyadenosine (mutant enzyme N87T, at pH 7.4 and 25°C); Schistosoma mansoni [Torini 2016]
- 45.88 mM-1 s-1 for 2'-deoxyadenosine (mutant enzyme S12T/N87T/Q289L, at pH 7.4 and 25°C); Schistosoma mansoni [Torini 2016]
- 46.86 mM-1 s-1 for adenosine (mutant enzyme S12T, at pH 7.4 and 25°C); Schistosoma mansoni [Torini 2016]
- 48.92 mM-1 s-1 for 2'-deoxyadenosine (mutant enzyme S12T, at pH 7.4 and 25°C); Schistosoma mansoni [Torini 2016]
- 510 mM-1 s-1 for S-methyl-5'-thioadenosine (mutant enzyme V34A, at pH 7.0 and 25°C); Brucella melitensis [Kang 2014]
- 54.58 mM-1 s-1 for adenosine (mutant enzyme Q289L, at pH 7.4 and 25°C); Schistosoma mansoni [Torini 2016]
- 56.49 mM-1 s-1 for 2'-deoxyadenosine (wild type enzyme, at pH 7.4 and 25°C); Schistosoma mansoni [Torini 2016]
- 560 mM-1 s-1 for S-methyl-5'-thioadenosine (mutant enzyme V34I, at pH 7.0 and 25°C); Brucella melitensis [Kang 2014]
- 580 mM-1 s-1 for S-methyl-5'-thioadenosine (mutant enzyme A15M, at pH 7.0 and 25°C); Brucella melitensis [Kang 2014]
- 588 mM-1 s-1 for 5'-methylthioadenosine; Arabidopsis thaliana [Siu 2008]
- 600 mM-1 s-1 for S-methyl-5'-thioadenosine (mutant enzyme R164A, at pH 7.0 and 25°C); Brucella melitensis [Kang 2014]
- 650 mM-1 s-1 for adenosine (at pH 7.4 and 37°C); Trypanosoma brucei [Vodnala 2016]
- 79 mM-1 s-1 for S-methyl-5'-thioadenosine (mutant enzyme W179F, at pH 7.0 and 25°C); Brucella melitensis [Kang 2014]
- 81.37 mM-1 s-1 for 5'-deoxy-5'-methylthioadenosine (mutant enzyme S12T/N87T/Q289L, at pH 7.4 and 25°C); Schistosoma mansoni [Torini 2016]
- 83.94 mM-1 s-1 for adenosine (mutant enzyme S12T/N87T, at pH 7.4 and 25°C); Schistosoma mansoni [Torini 2016]
- 95.83 mM-1 s-1 for 2'-deoxyadenosine (mutant enzyme S12T/N87T, at pH 7.4 and 25°C); Schistosoma mansoni [Torini 2016]
- 97.02 mM-1 s-1 for 5'-deoxy-5'-methylthioadenosine (mutant enzyme Q289L, at pH 7.4 and 25°C); Schistosoma mansoni [Torini 2016]

Specific activity:
- kinetics; Rattus norvegicus [Garbers 1978]
- substrate specificity; Homo sapiens [Fabianowska-Majewska 1994]
- 0.023 µmol/min/mg; Rattus norvegicus [Ferro 1979]
- 0.0234 µmol/min/mg (purified enzyme); Rattus norvegicus [Ferro 1979]
- 0.0283 µmol/min/mg (partially purified enzyme); Rattus norvegicus [Pegg 1969]
- 0.048 µmol/min/mg (substrate 2-amino-5'-deoxy-5'-(hydroxyethylthio)adenosine); Trypanosoma brucei brucei [Bacchi 1999]
- 0.092 µmol/min/mg (partially purified enzyme, forward reaction, substrate 5'-methylthioadenosine); Homo sapiens [Fabianowska-Majewska 1994]
- 0.131 µmol/min/mg (purified enzyme); Homo sapiens [Zappia 1978]
- 0.17 µmol/min/mg (substrate 5'-methyladenosine or 5'-deoxy-5'-(hydroxyethylthio)adenosine); Trypanosoma brucei brucei [Bacchi 1999]
- 0.25 µmol/min/mg (substrate 2-fluoro-5'-deoxy-5'-(hydroxyethylthio)adenosine); Trypanosoma brucei brucei [Bacchi 1999]
- 0.26 µmol/min/mg (substrate 5'-deoxyadenosine, forward reaction); Homo sapiens [Fabianowska-Majewska 1994]
- 0.365 µmol/min/mg (substrate 5'-deoxy-5'-(hydroxyethylthio)adenosine, preincubation with substrate); Trypanosoma brucei brucei [Bacchi 1999]
- 0.38 µmol/min/mg (with adenosine as substrate); Arabidopsis thaliana [Siu 2008]
- 0.46 µmol/min/mg (with 5'-choroadenosine as substrate); Arabidopsis thaliana [Siu 2008]
- 0.67 µmol/min/mg (purified enzyme); Homo sapiens [Toorchen 1991]
- 0.83 µmol/min/mg (with 5'-choroadenosine as substrate); Arabidopsis thaliana [Siu 2008]
- 0.96 µmol/min/mg (with S-adenosylhomocysteine as substrate); Arabidopsis thaliana [Siu 2008]
- 1.06 µmol/min/mg (with 5'-iodoadenosine as substrate); Arabidopsis thaliana [Siu 2008]
- 1.36 µmol/min/mg (with 5'-phenylthioadenosine as substrate); Arabidopsis thaliana [Siu 2008]
- 1.5 µmol/min/mg (with 5'-butylthioadenosine as substrate); Arabidopsis thaliana [Siu 2008]
- 1.85 µmol/min/mg (with 5'-isobutylthioadenosine as substrate); Arabidopsis thaliana [Siu 2008]
- 1.98 µmol/min/mg (with 5'-isobutylthioadenosine as substrate); Arabidopsis thaliana [Siu 2008]
- 10.2 µmol/min/mg (purified enzyme); Homo sapiens [Della Ragione 1986]
- 10.3 µmol/min/mg; Bos taurus [Della Ragione 1990]
- 11.5 µmol/min/mg (with 5'-methylthioadenosine as substrate); Arabidopsis thaliana [Siu 2008]
- 2.115 µmol/min/mg; Saccharolobus solfataricus [Cacciapuoti 1999]
- 2.116 µmol/min/mg; Saccharolobus solfataricus [Cacciapuoti 1994]
- 2.12 µmol/min/mg (purified enzyme); Saccharolobus solfataricus [Cacciapuoti 1994]
- 2.12 µmol/min/mg (purified recombinant enzyme); Saccharolobus solfataricus [Cacciapuoti 1999]
- 2.44 µmol/min/mg (with 5'-phenylthioadenosine as substrate); Arabidopsis thaliana [Siu 2008]
- 2.46 µmol/min/mg (purified enzyme); Caldariella acidophila [Zappia 1983]
- 2.48 µmol/min/mg (purified enzyme); Caldariella acidophila [Carteni'-Farina 1979]
- 2.6 µmol/min/mg (with 5'-ethylthioadenosine as substrate); Arabidopsis thaliana [Siu 2008]
- 2.72 µmol/min/mg (with 5'-butylthioadenosine as substrate); Arabidopsis thaliana [Siu 2008]
- 3.14 µmol/min/mg (with 5'-iodoadenosine as substrate); Arabidopsis thaliana [Siu 2008]
- 4.42 µmol/min/mg (with 5'-ethylthioadenosine as substrate); Arabidopsis thaliana [Siu 2008]
- 4.86 µmol/min/mg (70°C, pH 7.4, mutant enzyme C259S/C261S/C262S/C200S/C205S); Saccharolobus solfataricus [Bagarolo 2015]
- 4.97 µmol/min/mg (70°C, pH 7.4, mutant enzyme C262S); Saccharolobus solfataricus [Bagarolo 2015]
- 5.09 µmol/min/mg (70°C, pH 7.4, mutant enzyme C259S/C261S); Saccharolobus solfataricus [Bagarolo 2015]
- 5.28 µmol/min/mg (70°C, pH 7.4, mutant enzyme C259S/C261S/C262S/C200S/C205S/C138S/C164S); Saccharolobus solfataricus [Bagarolo 2015]
- 5.68 µmol/min/mg (70°C, pH 7.4, mutant enzyme C259S/C261S/C262S); Saccharolobus solfataricus [Bagarolo 2015]
- 6.24 µmol/min/mg (70°C, pH 7.4, mutant enzyme C259S/C261S/C262S/C200S/C205S/C138S); Saccharolobus solfataricus [Bagarolo 2015]
- 6.25 µmol/min/mg (with 5'-methylthioadenosine as substrate); Arabidopsis thaliana [Siu 2008]
- 6.27 µmol/min/mg (70°C, pH 7.4, wild-type enzyme); Saccharolobus solfataricus [Bagarolo 2015]
- 6.35 µmol/min/mg (purified enzyme); Pyrococcus furiosus [Cacciapuoti 2003]
- 9.5 µmol/min/mg (purified recombinant enzyme); Homo sapiens [Della Ragione 1996]

Enzyme: EC 2.4.2.28: S-methyl-5'-thioadenosine phosphorylase.

References:
[Pegg 1969] Pegg, A.E.; Williams-Ashman, H.G. Phosphate-stimulated breakdown of 5'-methylthioadenosine by rat ventral prostate (1969), Biochem. J., 115, 241-247.
[Carteni'-Farina 1979] Carteni'-Farina, M.; Oliva, A.; Romeo, G.; Napolitano, G.; De Rosa, M.; Gambacorta, A.; Zappia, V. 5'-Methylthioadenosine phosphorylase from Caldariella acidophila. Purification and properties (1979), Eur. J. Biochem., 101, 317-324.
[Garbers 1978] Garbers, D.L. Demonstration of 5'-methylthioadenosine phosphorylase activity in various rat tissues. Some properties of the enzyme from rat lung (1978), Biochim. Biophys. Acta, 523, 82-93.
[Lee 1993] Lee, S.H.; Cho, Y.D. Purification and properties of 5'-deoxy-5'methylthioadenosine phosphorylase from rat spleen (1993), Korean Biochem. J., 26, 433-439.
[Toorchen 1991] Toorchen, D.; Miller, R.L. Purification and characterization of 5'-deoxy-5'-methylthioadenosine (MTA) phosphorylase from human liver (1991), Biochem. Pharmacol., 41, 2023-2030.
[White 1982] White, M.W.; Vandenbark, A.A.; Barney, C.L.; Ferro, A.J. Structural analogs of 5'-methylthioadenosine as substrates and inhibitors of 5'-methylthioadenosine phosphorylase and as inhibitors of human lymphocyte transformation (1982), Biochem. Pharmacol., 31, 503-507.
[Shugart 1981] Shugart, L.; Mahoney, L.; Chastain, B. Kinetic studies of Drosophila melanogaster methylthioadenosine nucleoside phosphorylase (1981), Int. J. Biochem., 13, 559-564.
[Savarese 1981] Savarese, T.M.; Crabtree, G.W.; Parks, R.E. 5'-Methylthioadenosine phosphorylase. I. Substrate activity of 5'-deoxyadenosine with the enzyme from Sarcoma 180 cells (1981), Biochem. Pharmacol., 30, 189-199.
[Shugart 1979] Shugart, L.; Tancer, M.; Moore, J. Methylthioadenosine nucleoside phosphorylase activity in Drosophila melangoaster (1979), Int. J. Biochem., 10, 901-904.
[Zappia 1983] Zappia, V.; Carteni-Farina, M.; Romeo, G.; De Rosa, M.; Gambacorta, A. Purification and properties of 5'-methyladenosine phosphorylase from Caldariella acidophila (1983), Methods Enzymol., 94, 355-361.
[Zappia 1978] Zappia, V.; Oliva, A.; Cacciapuoti, G.; Galletti, P.; Mignucci, G.; Carteni-Farina, M. Substrate specificity of 5'-methylthioadenosine phosphorylase from human prostate (1978), Biochem. J., 175, 1043-1050.
[Ferro 1979] Ferro, A.J.; Wrobel, N.C.; Nicolette, J.A. 5-Methylthioribose 1-phosphate: a product of partially purified, rat liver 5'-methylthioadenosine phosphorylase activity (1979), Biochim. Biophys. Acta, 570, 65-73.
[Della Ragione 1986] Della Ragione, F.; Carteni-Farina, M.; Gragnaniello, V.; Schettino, M.I.; Zappia, V. Purification and characterization of 5'-deoxy-5'-methylthioadenosine phosphorylase from human placenta (1986), J. Biol. Chem., 261, 12324-12329.
[Della Ragione 1990] Della Ragione, F.; Oliva, A.; Gragnaniello, V.; Russo, G.L.; Palumbo, R.; Zappia, V. Physicochemical and immunological studies on mammalian 5'-deoxy-5'-methylthioadenosine phosphorylase (1990), J. Biol. Chem., 265, 6241-6246.
[Cacciapuoti 1994] Cacciapuoti, G.; Porcelli, M.; Bertoldo, C.; De Rosa, M.; Zappia, V. Purification and characterization of extremely thermophilic and thermostable 5'-methylthioadenosine phosphorylase from the archaeon Sulfolobus solfataricus. Purine nucleoside phosphorylase activity and evidence for intersubunit disulfide bonds (1994), J. Biol. Chem., 269, 24762-24769.
[Fabianowska-Majewska 1994] Fabianowska-Majewska, K.; Duley, J.; Fairbanks, L.; Simmonds, A.; Wasiak, T. Substrate specificity of methylthioadenosine phosphorylase from human liver (1994), Acta Biochim. Pol., 41, 391-395.
[Della Ragione 1996] Della Ragione, F.; Takabayashi, K.; Mastropietro, S.; Mercurio, C.; Oliva, A.; Russo, G.L.; Della Pietra, V.; Borriello, A.; Nobori, T.; et al. Purification and characterization of recombinant human 5'-methylthioadenosine phosphorylase: definite identification coding cDNA (1996), Biochem. Biophys. Res. Commun., 223, 514-519.
[Cacciapuoti 1999] Cacciapuoti, G.; Fusco, S.; Caiazzo, N.; Zappia, V.; Porcelli, M. Heterologous expression of 5'-methylthioadenosine phosphorylase from the archaeon Sulfolobus solfataricus: characterization of the recombinant protein and involvement of disulfide bonds in thermophilicity and thermostability (1999), Protein Expr. Purif., 16, 125-135.
[Bacchi 1999] Bacchi, C.J.; Goldberg, B.; Rattendi, D.; Gorrell, T.E.; Spiess, A.J.; Sufrin, J.R. Metabolic effects of a methylthioadenosine phosphorylase substrate analog on african trypanosomes (1999), Biochem. Pharmacol., 57, 89-96.
[Slominska 2000] Slominska, E.M.; Kalsi, K.K.; Yacoub, M.H.; Smolenski, R.T. The role of 5'-deoxy-5'-methyl thioadenosine phosphorylase in cardiac adenosine breakdown and adenine production (2000), Adv. Exp. Med. Biol., 486, 159-162.
[Cacciapuoti 2003] Cacciapuoti, G.; Bertoldo, C.; Brio, A.; Zappia, V.; Porcelli, M. Purification and characterization of 5'-methylthioadenosine phosphorylase from the hyperthermophilic archaeon Pyrococcus furiosus. Substrate specificity and primary structure analysis (2003), Extremophiles, 7, 159-168.
[Singh 2004] Singh, V.; Shi, W.; Evans, G.B.; Tyler, P.C.; Furneaux, R.H.; Almo, S.C.; Schramm, V.L. Picomolar transition state analogue inhibitors of human 5'-methylthioadenosine phosphorylase and X-ray structure with MT-immucillin-A (2004), Biochemistry, 43, 9-18.
[Kung 2005] Kung, P.P.; Zehnder, L.R.; Meng, J.J.; Kupchinsky, S.W.; Skalitzky, D.J.; Johnson, M.C.; Maegley, K.A.; Ekker, A.; Kuhn, L.A.; Rose, P.W.; Bloom, L.A. Design, synthesis, and biological evaluation of novel human 5'-deoxy-5'-methylthioadenosine phosphorylase (MTAP) substrates (2005), Bioorg. Med. Chem. Lett., 15, 2829-2833.
[Cacciapuoti 2005] Cacciapuoti, G.; Forte, S.; Moretti, M.A.; Brio, A.; Zappia, V.; Porcelli, M. A novel hyperthermostable 5'-deoxy-5'-methylthioadenosine phosphorylase from the archaeon Sulfolobus solfataricus (2005), FEBS J., 272, 1886-1899.
[Singh 2006] Singh, V.; Schramm, V.L. Transition-state structure of human 5-methylthioadenosine phosphorylase (2006), J. Am. Chem. Soc., 128, 14691-14696.
[Evans 2005] Evans, G.B.; Furneaux, R.H.; Lenz, D.H.; Painter, G.F.; Schramm, V.L.; Singh, V.; Tyler, P.C. Second generation transition state analogue inhibitors of human 5-methylthioadenosine phosphorylase (2005), J. Med. Chem., 48, 4679-4689.
[Siu 2008] Siu, K.K.; Lee, J.E.; Sufrin, J.R.; Moffatt, B.A.; McMillan, M.; Cornell, K.A.; Isom, C.; Howell, P.L. Molecular determinants of substrate specificity in plant 5-methylthioadenosine nucleosidases (2008), J. Mol. Biol., 378, 112-128.
[Gutierrez 2009] Gutierrez, J.A.; Crowder, T.; Rinaldo-Matthis, A.; Ho, M.C.; Almo, S.C.; Schramm, V.L. Transition state analogs of 5'-methylthioadenosine nucleosidase disrupt quorum sensing (2009), Nat. Chem. Biol., 5, 251-257.
[Park 2009] Park, E.Y.; Choi, W.S.; Oh, S.I.; Kim, K.N.; Shin, J.S.; Song, H.K. Biochemical and structural characterization of 5-methylthioadenosine nucleosidases from Arabidopsis thaliana (2009), Biochem. Biophys. Res. Commun., 381, 619-624.
[Buckoreelall 2012] Buckoreelall, K.; Sun, Y.; Hobrath, J.V.; Wilson, L.; Parker, W.B. Identification of Rv0535 as methylthioadenosine phosphorylase from Mycobacterium tuberculosis (2012), Tuberculosis, 92, 139-147.
[Kang 2014] Kang, X.; Zhao, Y.; Jiang, D.; Li, X.; Wang, X.; Wu, Y.; Chen, Z.; Zhang, X.C. Crystal structure and biochemical studies of Brucella melitensis 5-methylthioadenosine/S-adenosylhomocysteine nucleosidase (2014), Biochem. Biophys. Res. Commun., 446, 965-970.
[Bagarolo 2015] Bagarolo, M.L.; Porcelli, M.; Martino, E.; Feller, G.; Cacciapuoti, G. Multiple disulfide bridges modulate conformational stability and flexibility in hyperthermophilic archaeal purine nucleoside phosphorylase (2015), Biochim. Biophys. Acta, 1854, 1458-1465.
[Vodnala 2016] Vodnala, M.; Ranjbarian, F.; Pavlova, A.; de Koning, H.P.; Hofer, A. Trypanosoma brucei methylthioadenosine phosphorylase protects the parasite from the antitrypanosomal effect of deoxyadenosine: implications for the pharmacology of adenosine antimetabolites (2016), J. Biol. Chem., 291, 11717-11726.
[Torini 2016] Torini, J.R.; Brandao-Neto, J.; DeMarco, R.; Pereira, H.D. Crystal structure of Schistosoma mansoni adenosine phosphorylase/5'-methylthioadenosine phosphorylase and its importance on adenosine salvage pathway (2016), PLoS Negl. Trop. Dis., 10, e0005178 .